MNXR154668: Aminopeptidase His Gly

Reaction: L histidinylglycine (MNXM1093180) + H2O (WATER) = L-histidine (MNXM1107769) + glycine (MNXM29)
Not balanced or not checked.
Compounds:
- L histidinylglycine (MNXM1093180; biggM:hisgly)
- H2O (WATER; mnx:WATER), H2O, charge 0, SMILES [H]O[H]
- L-histidine (MNXM1107769; chebi:57595), C6H9N3O2, charge 0, SMILES [NH3+][C@@H](CC1=CNC=N1)C(=O)[O-]
- glycine (MNXM29; chebi:57305), C2H5NO2, charge 0, SMILES [NH3+]CC(=O)[O-]

The same reaction in each source database:
- BiGG AMPTASEHG (Aminopeptidase His Gly): Glycine + L-Histidine = H2O H2O + L histidinylglycine
